A microbial biotransformation rule
Aerobic Likelihood: Neutral
EAWAG-BBD Reaction(s):
Not found
Comments:
This rule handles the unsubstituted pyridine ring cleavage pathway. An initial reduction step breaks aromaticity of the ring, forming a 1,4-dihydropyridine intermediate which is predicted to undergo hydrolytic cleavage to produce 5-iminopentaldehyde (Watson and Cain, 1975). The aldehyde is quickly oxidized to form 5-iminopentanoate (bt0003). The iminoaldehyde is postulated to transition between the linear form and a cyclic tautomer (see graphic). This rule does not handle the tautomerization.

Rule bt0364: Pyridine -> 5-Iminopentanoate.